A mathematical model (Rattus)

Compartments: compartment (size 1) GO:0009898; c1 (size 1) GO:0005737

Species
- EGFR [compartment]: initial 0.3; UniProt Q9QX70
- L_EGFR [compartment]: initial 0; UniProt P07522 Egf; UniProt Q9QX70
- L_EGFR_dimer [compartment]: initial 0; UniProt P07522 Egf; UniProt Q9QX70
- SOS [c1]: initial 0.1; UniProt Q9Z1I1
- L_dpEGFR [compartment]: initial 0; UniProt Q9QX70; UniProt P07522 Egf
- pSOS [c1]: initial 0; UniProt Q9Z1I1
- SOS_Grb2 [c1]: initial 0; UniProt Q9Z1I1; UniProt P62994 Grb2
- Grb2 [c1]: initial 1; UniProt P62994 Grb2
- Dok [c1]: initial 0.3; UniProt Q4QQV2 Dok1; InterPro IPR002404
- pDok [c1]: initial 0; UniProt Q4QQV2 Dok1; InterPro IPR002404; KEGG C00562
- Crk [c1]: initial 1; UniProt Q63768 Crk
- FRS2 [c1]: initial 1; UniProt D4A244
- Shc [c1]: initial 1; UniProt Q5M824 Shc1
- pSOS_Grb2 [c1]: initial 0; UniProt Q9Z1I1; UniProt P62994 Grb2
- Rap1_GDP [c1]: initial 0.2; CHEBI:17552; UniProt Q62636 Rap1b
- MEK [c1]: initial 0.68; UniProt Q01986 Map2k1
- MKP3 [c1]: initial 0.018; UniProt Q64346 Dusp6
- pShc_dpEGFR [c1]: initial 0; UniProt P07522 Egf; UniProt Q5M824 Shc1; UniProt Q9QX70
- dpEGFR_c_Cbl [c1]: initial 0; UniProt Q8K4S7 Cblb; UniProt Q9QX70
- B_Raf_Rap1_GTP [c1]: initial 0; CHEBI:15996; UniProt Q62636 Rap1b; UniProt Q99MC6
- pShc_dpEGFR_c_Cbl [c1]: initial 0; UniProt Q8K4S7 Cblb; UniProt Q5M824 Shc1; UniProt Q9QX70
- pFRS2_dpEGFR_c_Cbl [c1]: initial 0; UniProt Q9QX70; UniProt D4A244; UniProt Q8K4S7 Cblb
- Shc_dpEGFR [c1]: initial 0; UniProt Q5M824 Shc1; UniProt P07522 Egf; UniProt Q9QX70
- c_Cbl [c1]: initial 0.5; UniProt Q8K4S7 Cblb
- RasGAP [c1]: initial 0.1; InterPro IPR011575
- c_Raf [c1]: initial 0.5; UniProt P11345 Raf1
- B_Raf [c1]: initial 0.2; UniProt Q99MC6
- ERK [c1]: initial 0.26; UniProt P63086 Mapk1
- PP2A [c1]: initial 0.24; UniProt P62716 Ppp2cb; UniProt P63331 Ppp2ca
- Ras_GDP [c1]: initial 0.1; CHEBI:17552; InterPro IPR003577
- Rap1GAP [c1]: initial 0.012; UniProt P47736 RAP1GAP
- C3G [c1]: initial 0.5; UniProt Q9QYV3
- NGFR [compartment]: initial 0.061894; UniProt P35739 Ntrk1
- pShc [c1]: initial 0; UniProt Q5M824 Shc1
- pFRS2_dpEGFR [c1]: initial 0; UniProt Q8C180 Frs2; UniProt P07522 Egf; UniProt Q9QX70
- pTrkA_endo [c1]: initial 0; UniProt P35739 Ntrk1
- MEK_ERK [c1]: initial 0; UniProt P63086 Mapk1; UniProt Q01986 Map2k1
- pMEK_ERK [c1]: initial 0; UniProt P63086 Mapk1; UniProt Q01986 Map2k1
- FRS2_dpEGFR_c_Cbl_ubiq [c1]: initial 0; UniProt Q9QX70; UniProt D4A244; UniProt Q8K4S7 Cblb
- Crk_C3G_pFRS2_dpEGFR_c_Cbl [c1]: initial 0; UniProt Q9QYV3; UniProt Q9QX70; UniProt Q63768 Crk; UniProt D4A244; UniProt Q8K4S7 Cblb
- pShc_dpEGFR_c_Cbl_ubiq [c1]: initial 0; UniProt Q9QX70; UniProt Q5M824 Shc1; UniProt Q8K4S7 Cblb
- Crk_C3G_pFRS2_dpEGFR [c1]: initial 0; UniProt Q9QX70; UniProt Q9QYV3; UniProt Q63768 Crk; UniProt D4A244
- Grb2_SOS_pShc_dpEGFR_c_Cbl_ubiq [c1]: initial 0; UniProt Q8K4S7 Cblb; UniProt Q9QX70; UniProt Q5M824 Shc1; UniProt P62994 Grb2; UniProt Q9Z1I1
- Grb2_SOS_pShc_dpEGFR_c_Cbl [c1]: initial 0; UniProt Q8K4S7 Cblb; UniProt Q9QX70; UniProt Q5M824 Shc1; UniProt P62994 Grb2; UniProt Q9Z1I1
- Shc_dpEGFR_c_Cbl_ubiq [c1]: initial 0; UniProt Q8K4S7 Cblb; UniProt Q9QX70; UniProt Q5M824 Shc1
- dpEGFR_c_Cbl_ubiq [c1]: initial 0; UniProt Q8K4S7 Cblb; UniProt Q9QX70
- proteasome [c1]: symbol proteosome; initial 0; GO:0000502
- Grb2_SOS_pShc [c1]: initial 0; UniProt P62994 Grb2; UniProt Q5M824 Shc1; UniProt Q9Z1I1
- Shc_dpEGFR_c_Cbl [c1]: initial 0; UniProt Q5M824 Shc1; UniProt Q8K4S7 Cblb; UniProt Q9QX70
- Grb2_SOS_pShc_dpEGFR [c1]: initial 0; UniProt Q9QX70; UniProt Q9Z1I1; UniProt Q5M824 Shc1; UniProt P62994 Grb2
- pFRS2 [c1]: initial 0; UniProt D4A244; KEGG C00562
- FRS2_dpEGFR [c1]: initial 0; UniProt Q9QX70; UniProt D4A244
- pDok_RasGAP [c1]: initial 0; UniProt Q4QQV2 Dok1; InterPro IPR011575
- pMEK [c1]: initial 0; UniProt Q01986 Map2k1
- FRS2_dpEGFR_c_Cbl [c1]: initial 0; UniProt Q9QX70; UniProt D4A244; UniProt Q8K4S7 Cblb
- pFRS2_dpEGFR_c_Cbl_ubiq [c1]: initial 0; UniProt D4A244; UniProt Q8K4S7 Cblb; UniProt Q9QX70
- Ras_GTP [c1]: initial 0; InterPro IPR003577
- Crk_C3G_pFRS2_dpEGFR_c_Cbl_ubiq [c1]: initial 0; UniProt D4A244; UniProt Q9QX70; UniProt Q9QYV3; UniProt Q63768 Crk; UniProt Q8K4S7 Cblb
- c_Raf_Ras_GTP [c1]: initial 0; UniProt P11345 Raf1; InterPro IPR003577
- B_Raf_Ras_GTP [c1]: initial 0; UniProt P28028 Braf; InterPro IPR003577
- ppMEK [c1]: initial 0; UniProt Q01986 Map2k1
- ppERK [c1]: initial 0; UniProt P63086 Mapk1
- pTrkA [compartment]: initial 0; UniProt P35739 Ntrk1
- Crk_C3G [c1]: initial 0; UniProt Q63768 Crk; UniProt Q9QYV3
- Rap1_GTP [c1]: initial 0; UniProt Q62636 Rap1b
- L_NGFR [compartment]: initial 0; UniProt P35739 Ntrk1; UniProt P25427 Ngf
- ppMEK_ERK [c1]: initial 0; UniProt Q01986 Map2k1; UniProt P63086 Mapk1
- dppERK [c1]: initial 0; UniProt P63086 Mapk1
- Shc_pTrkA [c1]: initial 0; UniProt P35739 Ntrk1; UniProt Q5M824 Shc1
- Shc_pTrkA_endo [c1]: initial 0; UniProt P35739 Ntrk1; UniProt Q5M824 Shc1
- pShc_pTrkA [c1]: initial 0; UniProt P35739 Ntrk1; UniProt Q5M824 Shc1
- pFRS2_pTrkA [c1]: initial 0; UniProt P35739 Ntrk1; UniProt D4A244
- FRS2_pTrkA [c1]: initial 0; UniProt D4A244; UniProt P35739 Ntrk1
- pShc_pTrkA_endo [c1]: initial 0; UniProt Q5M824 Shc1; UniProt P35739 Ntrk1
- FRS2_pTrkA_endo [c1]: initial 0; UniProt D4A244; UniProt P35739 Ntrk1
- pFRS2_pTrkA_endo [c1]: initial 0; UniProt P35739 Ntrk1; UniProt D4A244
- Crk_C3G_pFRS2_pTrkA_endo [c1]: initial 0; UniProt P35739 Ntrk1; UniProt Q9QYV3; UniProt Q63768 Crk; UniProt D4A244
- Grb2_SOS_pShc_pTrkA [c1]: initial 0; UniProt Q5M824 Shc1; UniProt Q9Z1I1; UniProt P62994 Grb2; UniProt P35739 Ntrk1
- Crk_C3G_pFRS2_pTrkA [c1]: initial 0; UniProt P35739 Ntrk1; UniProt Q9QYV3; UniProt Q63768 Crk; UniProt D4A244
- Grb2_SOS_pShc_pTrkA_endo [c1]: initial 0; UniProt Q9Z1I1; UniProt P35739 Ntrk1; UniProt Q5M824 Shc1; UniProt P62994 Grb2
- c_Raf_Ras_GTP_MEK [c1]: initial 0; UniProt Q01986 Map2k1; UniProt P11345 Raf1; InterPro IPR003577
- c_Raf_Ras_GTP_pMEK [c1]: initial 0; UniProt P11345 Raf1; UniProt P36506 Map2k2; InterPro IPR003577
- c_Raf_Ras_GTP_MEK_ERK [c1]: initial 0; UniProt P63086 Mapk1; UniProt P11345 Raf1; UniProt Q01986 Map2k1; InterPro IPR003577
- c_Raf_Ras_GTP_pMEK_ERK [c1]: initial 0; UniProt P63086 Mapk1; UniProt Q01986 Map2k1; UniProt P11345 Raf1; InterPro IPR003577
- B_Raf_Ras_GTP_MEK [c1]: initial 0; UniProt Q01986 Map2k1; UniProt Q99MC6; InterPro IPR003577
- B_Raf_Ras_GTP_pMEK [c1]: initial 0; UniProt Q01986 Map2k1; UniProt Q99MC6; InterPro IPR003577
- B_Raf_Ras_GTP_MEK_ERK [c1]: initial 0; UniProt P63086 Mapk1; UniProt Q01986 Map2k1; UniProt Q99MC6; InterPro IPR003577
- B_Raf_Ras_GTP_pMEK_ERK [c1]: initial 0; UniProt Q01986 Map2k1; UniProt P63086 Mapk1; UniProt Q99MC6; InterPro IPR003577
- B_Raf_Rap1_GTP_MEK [c1]: initial 0; CHEBI:15996; UniProt Q01986 Map2k1; UniProt Q99MC6; UniProt Q62636 Rap1b
- B_Raf_Rap1_GTP_pMEK [c1]: initial 0; CHEBI:15996; UniProt Q01986 Map2k1; UniProt Q62636 Rap1b; UniProt Q99MC6
- B_Raf_Rap1_GTP_MEK_ERK [c1]: initial 0; CHEBI:15996; UniProt P63086 Mapk1; UniProt Q01986 Map2k1; UniProt Q62636 Rap1b; UniProt Q99MC6
- B_Raf_Rap1_GTP_pMEK_ERK [c1]: initial 0; CHEBI:15996; UniProt P63086 Mapk1; UniProt Q01986 Map2k1; UniProt Q62636 Rap1b; UniProt Q99MC6
- ppERK_MKP3 [c1]: initial 0; UniProt Q64346 Dusp6; UniProt P63086 Mapk1
- dppERK_MKP3 [c1]: initial 0; UniProt Q64346 Dusp6; UniProt Q01986 Map2k1
- pro_TrkA [c1]: initial 0.020631; fixed; UniProt P35739 Ntrk1
- NGF [compartment]: initial 0; fixed; UniProt P25427 Ngf
- EGF [compartment]: initial 0.001613; fixed; UniProt P07522 Egf
- pro_EGFR [c1]: initial 0.3; fixed; UniProt Q9QX70
- degradation [c1]: initial 0; fixed

Reactions
1. form_EGFreceptor: pro_EGFR [c1] <=> EGFR [compartment]
   rate = compartment * (re1_k1 * pro_EGFR - re1_k2 * EGFR)
   with re1_k1 = 0.0001, re1_k2 = 0.0001
   GO:0045741
2. EGFbinding: EGF [compartment] + EGFR [compartment] <=> L_EGFR [compartment]
   rate = compartment * (re2_k1 * EGF * EGFR - re2_k2 * L_EGFR)
   with re2_k1 = 2.2833, re2_k2 = 0.0029666
   GO:0045741, GO:0005154, GO:0048408
3. dimerization: 2 L_EGFR [compartment] <=> L_EGFR_dimer [compartment]
   rate = compartment * (re8_k1 * L_EGFR * L_EGFR - re8_k2 * L_EGFR_dimer)
   with re8_k1 = 10, re8_k2 = 0.02
   GO:0005154
4. binding_SOS_Grb2: SOS [c1] + Grb2 [c1] <=> SOS_Grb2 [c1]
   rate = c1 * (J3_k1 * SOS * Grb2 - J3_k2 * SOS_Grb2)
   with J3_k1 = 0.03, J3_k2 = 0.0168
   GO:0005068, GO:0005070, GO:0017124
5. binding_pSOS_Grb2: Grb2 [c1] + pSOS [c1] <=> pSOS_Grb2 [c1]
   rate = c1 * (J4_k1 * Grb2 * pSOS - J4_k2 * pSOS_Grb2)
   with J4_k1 = 0.03, J4_k2 = 0.0168
   GO:0017124, GO:0005070, GO:0005068
6. EGFRphosphorylation: L_EGFR_dimer [compartment] <=> L_dpEGFR [compartment]
   rate = compartment * (J5_k1 * L_EGFR_dimer - J5_k2 * L_dpEGFR)
   with J5_k1 = 4, J5_k2 = 0.001
   GO:0004716
7. binding_cCbI_dpEGFR: L_dpEGFR [compartment] + c_Cbl [c1] <=> dpEGFR_c_Cbl [c1]
   rate = c1 * (J6_k1 * L_dpEGFR * c_Cbl - J6_k2 * dpEGFR_c_Cbl)
   with J6_k1 = 0.5, J6_k2 = 0.2
   GO:0051425
8. binding_pShc_LdpEGFR: L_dpEGFR [compartment] + pShc [c1] <=> pShc_dpEGFR [c1]
   rate = c1 * (J7_k1 * L_dpEGFR * pShc - J7_k2 * pShc_dpEGFR)
   with J7_k1 = 10, J7_k2 = 0.2
   GO:0051425, GO:0042169
9. pDOKdephosphorylation: pDok [c1] <=> Dok [c1]
   rate = c1 * (J8_k1 * pDok - J8_k2 * Dok)
   with J8_k1 = 0.002, J8_k2 = 1e-05
   EC 3.1.3.16, GO:0006470
10. binding_cCbl_pShc_dpEGFR: c_Cbl [c1] + pShc_dpEGFR [c1] <=> pShc_dpEGFR_c_Cbl [c1]
   rate = c1 * (J9_k1 * c_Cbl * pShc_dpEGFR - J9_k2 * pShc_dpEGFR_c_Cbl)
   with J9_k1 = 0.5, J9_k2 = 0.2
   GO:0031625, GO:0017124
11. SOSdephosphorylation: pSOS [c1] => SOS [c1]
   rate = c1 * J10_k * pSOS
   with J10_k = 0.002
   EC 3.1.3.16, GO:0006470
12. pSOS_Grb2_dephosphorylation: pSOS_Grb2 [c1] => SOS_Grb2 [c1]
   rate = c1 * J11_k * pSOS_Grb2
   with J11_k = 0.002
   EC 3.1.3.16, GO:0006470
13. binding_Shc_LdpEGFR: L_dpEGFR [compartment] + Shc [c1] <=> Shc_dpEGFR [c1]
   rate = c1 * (J12_k1 * L_dpEGFR * Shc - J12_k2 * Shc_dpEGFR)
   with J12_k1 = 10, J12_k2 = 0.2
   GO:0042169
14. Shc_dpEGFR_phosphorylation: Shc_dpEGFR [c1] => pShc_dpEGFR [c1]
   rate = c1 * J13_k * Shc_dpEGFR
   with J13_k = 1
   GO:0006468, GO:0004716
15. dpEGFR_c_Cbl_ubiquitination: dpEGFR_c_Cbl [c1] => dpEGFR_c_Cbl_ubiq [c1]
   rate = c1 * J14_k * dpEGFR_c_Cbl
   with J14_k = 0.05
   GO:0016567
16. dpEGFR_cCbl_degrad: dpEGFR_c_Cbl_ubiq [c1] => proteasome [c1] + c_Cbl [c1]
   rate = c1 * J15_k * dpEGFR_c_Cbl_ubiq
   with J15_k = 0.001
   GO:0043161
17. binding_cCbl_Shc_dpEGFR: c_Cbl [c1] + Shc_dpEGFR [c1] <=> Shc_dpEGFR_c_Cbl [c1]
   rate = c1 * (J16_k1 * c_Cbl * Shc_dpEGFR - J16_k2 * Shc_dpEGFR_c_Cbl)
   with J16_k1 = 0.5, J16_k2 = 0.2
   GO:0031625, GO:0017124
18. Shc_dpEGFR_c_CBl_Ubiquitination: Shc_dpEGFR_c_Cbl [c1] => Shc_dpEGFR_c_Cbl_ubiq [c1]
   rate = c1 * J17_k * Shc_dpEGFR_c_Cbl
   with J17_k = 0.05
   GO:0016567
19. Shc_dpEGFR_c_Cbl_ubiq_Degradation: Shc_dpEGFR_c_Cbl_ubiq [c1] => proteasome [c1] + c_Cbl [c1] + Shc [c1]
   rate = c1 * J18_k * Shc_dpEGFR_c_Cbl_ubiq
   with J18_k = 0.001
   GO:0043161
20. pShc_dpEGFR_c_Cbl_ubiquitination: pShc_dpEGFR_c_Cbl [c1] => pShc_dpEGFR_c_Cbl_ubiq [c1]
   rate = c1 * J19_k * pShc_dpEGFR_c_Cbl
   with J19_k = 0.05
   GO:0016567
21. pShc_dpEGFR_c_Cbl_ubiq_degradation: pShc_dpEGFR_c_Cbl_ubiq [c1] => proteasome [c1] + c_Cbl [c1] + pShc [c1]
   rate = c1 * J20_k * pShc_dpEGFR_c_Cbl_ubiq
   with J20_k = 0.001
   GO:0043161
22. Shc_dpEGFR_c_Cblphosphorylation: Shc_dpEGFR_c_Cbl [c1] => pShc_dpEGFR_c_Cbl [c1]
   rate = c1 * J21_k * Shc_dpEGFR_c_Cbl
   with J21_k = 1
   GO:0004716, GO:0006468
23. binding_Grb2_SOS_pShc: pShc [c1] + SOS_Grb2 [c1] <=> Grb2_SOS_pShc [c1]
   rate = c1 * (J22_k1 * pShc * SOS_Grb2 - J22_k2 * Grb2_SOS_pShc)
   with J22_k1 = 10, J22_k2 = 0.2
   GO:0005070
24. binding_Grb2_SOS_pShc_dpEGFR: L_dpEGFR [compartment] + Grb2_SOS_pShc [c1] <=> Grb2_SOS_pShc_dpEGFR [c1]
   rate = c1 * (J23_k1 * L_dpEGFR * Grb2_SOS_pShc - J23_k2 * Grb2_SOS_pShc_dpEGFR)
   with J23_k1 = 10, J23_k2 = 0.2
   GO:0042169
25. binding_Grb2_SOS_pShc_dpEGFR: pShc_dpEGFR [c1] + SOS_Grb2 [c1] <=> Grb2_SOS_pShc_dpEGFR [c1]
   rate = c1 * (J24_k1 * pShc_dpEGFR * SOS_Grb2 - J24_k2 * Grb2_SOS_pShc_dpEGFR)
   with J24_k1 = 10, J24_k2 = 0.2
   GO:0005070
26. binding_c_Cbl_Grb2_SOS_pShc_dpEGFR: c_Cbl [c1] + Grb2_SOS_pShc_dpEGFR [c1] <=> Grb2_SOS_pShc_dpEGFR_c_Cbl [c1]
   rate = c1 * (J25_k1 * c_Cbl * Grb2_SOS_pShc_dpEGFR - J25_k2 * Grb2_SOS_pShc_dpEGFR_c_Cbl)
   with J25_k1 = 0.5, J25_k2 = 0.2
   GO:0031625, GO:0017124
27. binding_Grb2_SOS_pShc_to_dpEGFR_c_Cbl: dpEGFR_c_Cbl [c1] + Grb2_SOS_pShc [c1] <=> Grb2_SOS_pShc_dpEGFR_c_Cbl [c1]
   rate = c1 * (J27_k1 * dpEGFR_c_Cbl * Grb2_SOS_pShc - J27_k2 * Grb2_SOS_pShc_dpEGFR_c_Cbl)
   with J27_k1 = 10, J27_k2 = 0.2
   GO:0042169
28. Grb2_SOS_pShc_dpEGFR_c_Cbl_ubiquitination: Grb2_SOS_pShc_dpEGFR_c_Cbl [c1] => Grb2_SOS_pShc_dpEGFR_c_Cbl_ubiq [c1]
   rate = c1 * J28_k * Grb2_SOS_pShc_dpEGFR_c_Cbl
   with J28_k = 0.05
   GO:0016567
29. Grb2_SOS_pShc_dpEGFR_c_Cbl_ubiq_degradation: Grb2_SOS_pShc_dpEGFR_c_Cbl_ubiq [c1] => proteasome [c1] + c_Cbl [c1] + Grb2_SOS_pShc [c1]
   rate = c1 * J29_k * Grb2_SOS_pShc_dpEGFR_c_Cbl_ubiq
   with J29_k = 0.001
   GO:0043161
30. Grb2_SOS_pShc_Dissociation: Grb2_SOS_pShc [c1] => Shc [c1] + SOS_Grb2 [c1]
   rate = J30_k * Grb2_SOS_pShc
   with J30_k = 0.005
   GO:0043241
31. J31: Dok [c1] => pDok [c1]
   modifiers: L_dpEGFR [compartment] (raises the rate), Shc_dpEGFR [c1] (raises the rate), pShc_dpEGFR [c1] (raises the rate), Grb2_SOS_pShc_dpEGFR_c_Cbl [c1] (raises the rate), Grb2_SOS_pShc_dpEGFR [c1] (raises the rate), dpEGFR_c_Cbl [c1] (raises the rate), Shc_dpEGFR_c_Cbl [c1] (raises the rate), pShc_dpEGFR_c_Cbl [c1] (raises the rate), FRS2_dpEGFR [c1] (raises the rate), pFRS2_dpEGFR [c1] (raises the rate), Crk_C3G_pFRS2_dpEGFR [c1] (raises the rate), FRS2_dpEGFR_c_Cbl [c1] (raises the rate), Crk_C3G_pFRS2_dpEGFR_c_Cbl [c1] (raises the rate)
   rate = c1 * J31_Vmax * Dok * (L_dpEGFR + Shc_dpEGFR + pShc_dpEGFR + Grb2_SOS_pShc_dpEGFR + dpEGFR_c_Cbl + Shc_dpEGFR_c_Cbl + pShc_dpEGFR_c_Cbl + Grb2_SOS_pShc_dpEGFR_c_Cbl + FRS2_dpEGFR + pFRS2_dpEGFR + Crk_C3G_pFRS2_dpEGFR + FRS2_dpEGFR_c_Cbl + Crk_C3G_pFRS2_dpEGFR_c_Cbl) / (J31_Km1 + Dok)
   with J31_Vmax = 0.2, J31_Km1 = 0.1
   GO:0006468, GO:0004716
32. pShc_dephosphorylation: pShc [c1] => Shc [c1]
   rate = c1 * J32_k * pShc
   with J32_k = 0.005
   EC 3.1.3.16, GO:0006470
33. pFRS2_dephosphorylation: pFRS2 [c1] => FRS2 [c1]
   rate = c1 * J33_k * pFRS2
   with J33_k = 0.005
   EC 3.1.3.16, GO:0006470
34. binding_Crk_to_C3G: Crk [c1] + C3G [c1] <=> Crk_C3G [c1]
   rate = c1 * (J34_k1 * Crk * C3G - J34_k2 * Crk_C3G)
   with J34_k1 = 1, J34_k2 = 0.002
   GO:0006461
35. binding_L_dpEGFR_to_FRS2: L_dpEGFR [compartment] + FRS2 [c1] <=> FRS2_dpEGFR [c1]
   rate = c1 * (J35_k1 * L_dpEGFR * FRS2 - J35_k2 * FRS2_dpEGFR)
   with J35_k1 = 1, J35_k2 = 0.2
   GO:0051425
36. binding_pFRS2_to_L_dpEGFR: L_dpEGFR [compartment] + pFRS2 [c1] <=> pFRS2_dpEGFR [c1]
   rate = c1 * (J36_k1 * L_dpEGFR * pFRS2 - J36_k2 * pFRS2_dpEGFR)
   with J36_k1 = 1, J36_k2 = 0.2
   GO:0051425
37. FRS2_dpEGFRphsphorylation: FRS2_dpEGFR [c1] => pFRS2_dpEGFR [c1]
   rate = c1 * J37_k * FRS2_dpEGFR
   with J37_k = 1
   GO:0004716
38. binding_Crk_C3G_to_pFRS2_pRTK: pFRS2_dpEGFR [c1] + Crk_C3G [c1] <=> Crk_C3G_pFRS2_dpEGFR [c1]
   rate = c1 * (J38_k1 * pFRS2_dpEGFR * Crk_C3G - J38_k2 * Crk_C3G_pFRS2_dpEGFR)
   with J38_k1 = 1, J38_k2 = 0.2
   GO:0042169
39. binding_c_Cbl_to_FRS2_dpEGFR: FRS2_dpEGFR [c1] + c_Cbl [c1] <=> FRS2_dpEGFR_c_Cbl [c1]
   rate = c1 * (J39_k1 * FRS2_dpEGFR * c_Cbl - J39_k2 * FRS2_dpEGFR_c_Cbl)
   with J39_k1 = 0.5, J39_k2 = 0.2
   GO:0031625
40. binding_c_Cbl_to_pFRS2_dpEGFR: c_Cbl [c1] + pFRS2_dpEGFR [c1] <=> pFRS2_dpEGFR_c_Cbl [c1]
   rate = c1 * (J40_k1 * c_Cbl * pFRS2_dpEGFR - J40_k2 * pFRS2_dpEGFR_c_Cbl)
   with J40_k1 = 0.5, J40_k2 = 0.2
   GO:0031625
41. pFRS2_dpEGFR_c_Cbl_ubiquitiation: pFRS2_dpEGFR_c_Cbl [c1] => pFRS2_dpEGFR_c_Cbl_ubiq [c1]
   rate = c1 * J41_k * pFRS2_dpEGFR_c_Cbl
   with J41_k = 0.05
   GO:0016567
42. FRS2_dpEGFR_c_Cbl_ubiquitination: FRS2_dpEGFR_c_Cbl [c1] => FRS2_dpEGFR_c_Cbl_ubiq [c1]
   rate = c1 * J42_k * FRS2_dpEGFR_c_Cbl
   with J42_k = 0.05
   GO:0016567
43. FRS2_dpEGFR_c_Cbl_phosphorylation: FRS2_dpEGFR_c_Cbl [c1] => pFRS2_dpEGFR_c_Cbl [c1]
   rate = c1 * J43_k * FRS2_dpEGFR_c_Cbl
   with J43_k = 1
   GO:0004716, GO:0006468
44. binding_Crk_C3G_to_pFRS2_pFRS2_dpEGFR_c_Cbl: pFRS2_dpEGFR_c_Cbl [c1] + Crk_C3G [c1] <=> Crk_C3G_pFRS2_dpEGFR_c_Cbl [c1]
   rate = c1 * (J44_k1 * pFRS2_dpEGFR_c_Cbl * Crk_C3G - J44_k2 * Crk_C3G_pFRS2_dpEGFR_c_Cbl)
   with J44_k1 = 1, J44_k2 = 0.2
   GO:0042169
45. Crk_C3G_pFRS2_dpEGFR_c_Cbl_ubiquitination: Crk_C3G_pFRS2_dpEGFR_c_Cbl [c1] => Crk_C3G_pFRS2_dpEGFR_c_Cbl_ubiq [c1]
   rate = c1 * J45_k * Crk_C3G_pFRS2_dpEGFR_c_Cbl
   with J45_k = 0.05
   GO:0016567
46. FRS2_dpEGFR_c_Cbl_ubiq_dissociation: FRS2_dpEGFR_c_Cbl_ubiq [c1] => proteasome [c1] + c_Cbl [c1] + FRS2 [c1]
   rate = c1 * J46_k * FRS2_dpEGFR_c_Cbl_ubiq
   with J46_k = 0.001
   GO:0043161
47. pFRS2_dpEGFR_c_Cbl_ubiq_dissociation: pFRS2_dpEGFR_c_Cbl_ubiq [c1] => proteasome [c1] + c_Cbl [c1] + pFRS2 [c1]
   rate = c1 * J47_k * pFRS2_dpEGFR_c_Cbl_ubiq
   with J47_k = 0.001
   GO:0043161
48. binding_RasGAP_to_pDOK: pDok [c1] + RasGAP [c1] <=> pDok_RasGAP [c1]
   rate = c1 * (J49_k1 * pDok * RasGAP - J49_k2 * pDok_RasGAP)
   with J49_k1 = 0.12, J49_k2 = 0.01
   GO:0046580
49. SOS_Grb2_phosphorylation: SOS_Grb2 [c1] => pSOS_Grb2 [c1]
   modifier: dppERK [c1] (raises the rate)
   rate = c1 * J50_Vmax * SOS_Grb2 * dppERK / (J50_Km1 + SOS_Grb2)
   with J50_Vmax = 1, J50_Km1 = 25.641
   GO:0006468
50. SOS_phosphorylation: SOS [c1] => pSOS [c1]
   modifier: dppERK [c1] (raises the rate)
   rate = c1 * J51_Vmax * SOS * dppERK / (J51_Km1 + SOS)
   with J51_Vmax = 1, J51_Km1 = 25.641
   GO:0006468
51. binding_c_Raf_to_Ras_GTP: c_Raf [c1] + Ras_GTP [c1] <=> c_Raf_Ras_GTP [c1]
   rate = c1 * (J52_k1 * c_Raf * Ras_GTP - J52_k2 * c_Raf_Ras_GTP)
   with J52_k1 = 60, J52_k2 = 0.5
   GO:0000185
52. binding_B_Raf_to_Rap1_GTP: Rap1_GTP [c1] + B_Raf [c1] <=> B_Raf_Rap1_GTP [c1]
   rate = c1 * (J53_k1 * Rap1_GTP * B_Raf - J53_k2 * B_Raf_Rap1_GTP)
   with J53_k1 = 60, J53_k2 = 0.5
   GO:0000185
53. binding_B_Raf_to_Ras_GTP: Ras_GTP [c1] + B_Raf [c1] <=> B_Raf_Ras_GTP [c1]
   rate = c1 * (J54_k1 * Ras_GTP * B_Raf - J54_k2 * B_Raf_Ras_GTP)
   with J54_k1 = 60, J54_k2 = 0.5
   GO:0000185
54. ppMEK_dephosphorylation: ppMEK [c1] => pMEK [c1]
   modifier: PP2A [c1] (raises the rate)
   rate = J57_Vmax * ppMEK * PP2A / (J57_Km1 + ppMEK)
   with J57_Vmax = 3, J57_Km1 = 15.657
   EC 3.1.3.16, GO:0006470, GO:0051389
55. pMEK_dephosphorylation: pMEK [c1] => MEK [c1]
   modifier: PP2A [c1] (raises the rate)
   rate = c1 * J58_Vmax * pMEK * PP2A / (J58_Km1 + pMEK)
   with J58_Vmax = 3, J58_Km1 = 15.657
   EC 3.1.3.16, GO:0006470, GO:0051389

This is Sasagawa2005_MAPK (BioModels BIOMD0000000049).

Organism: Rattus
Publication: PMID 15793571
Annotated as: GO:0007173, GO:0007265, GO:0048011, GO:0000165, GO:0070371

This a model from the article:
Prediction and validation of the distinct dynamics of transient and sustained ERK activation.
Sasagawa S, Ozaki Y, Fujita K, Kuroda S Nat. Cell Biol.[2005 Apr; Volume: 7 (Issue: 4 )]: 365-73 15793571,
Abstract:
To elucidate the hidden dynamics of extracellular-signal-regulated kinase (ERK) signalling networks, we developed a simulation model of ERK signalling networks by constraining in silico dynamics based on in vivo dynamics in PC12 cells. We predicted and validated that transient ERK activation depends on rapid increases of epidermal growth factor and nerve growth factor (NGF) but not on their final concentrations, whereas sustained ERK activation depends on the final concentration of NGF but not on the temporal rate of increase. These ERK dynamics depend on Ras and Rap1 dynamics, the inactivation processes of which are growth-factor-dependent and -independent, respectively. Therefore, the Ras and Rap1 systems capture the temporal rate and concentration of growth factors, and encode these distinct physical properties into transient and sustained ERK activation, respectively.
Dynamics of active Ras, active Rap1 and phosphorylated ERK were correctly reproduced with CellDesigner 3.0 (part 1 of 2)